Chorismate Biosynthesis in Thermotoga maritima MSB8
Subsystem of OptFlux repository model iTZ479, a genome-scale metabolic model of Thermotoga maritima MSB8. It holds 7 reactions and 6 genes.

reaction | equation | compartment | EC | gene rule | PMID
DDPA: 3-deoxy-D-arabino-heptulosonate 7-phosphate synthetase | D-Erythrose 4-phosphate + H2O + Phosphoenolpyruvate => 2-Dehydro-3-deoxy-D-arabino-heptonate 7-phosphate + Phosphate | cytoplasm | 2.5.1.54 | TM_0343 | -
DHQS: 3-dehydroquinate synthase | 2-Dehydro-3-deoxy-D-arabino-heptonate 7-phosphate => 3-Dehydroquinate + Phosphate | cytoplasm | 4.2.3.4 | TM_0348 | -
DHQD: 3-dehydroquinate dehydratase | 3-Dehydroquinate <=> 3-Dehydroshikimate + H2O | cytoplasm | - | TM_0349 | -
SHK3Dr: shikimate dehydrogenase | 3-Dehydroshikimate + H+ + Nicotinamide adenine dinucleotide phosphate - reduced <=> Nicotinamide adenine dinucleotide phosphate + Shikimate | cytoplasm | 1.1.1.25, 1.1.1.282 | TM_0346 | -
SHKK: shikimate kinase | ATP + Shikimate => ADP + H+ + Shikimate 5-phosphate | cytoplasm | 2.7.1.71 | TM_0348 | -
PSCVT: 3-phosphoshikimate 1-carboxyvinyltransferase | Phosphoenolpyruvate + Shikimate 5-phosphate <=> 5-O-(1-Carboxyvinyl)-3-phosphoshikimate + Phosphate | cytoplasm | 2.5.1.19 | TM_0345 | -
CHORS: chorismate synthase | 5-O-(1-Carboxyvinyl)-3-phosphoshikimate => chorismate + Phosphate | cytoplasm | 4.2.3.5 | TM_0347 | -

Genes: TM_0347, TM_0343, TM_0349, TM_0348, TM_0345, TM_0346